CodY regulon
Lactococcus lactis subsp. cremoris SK11, RegPrecise 3

Biological process: Amino acid metabolism
Effector: Guanosine triphosphate; Branched-chain amino acids
Regulator family: CodY
Regulator locus tag: LACR_0168
Regulog: CodY - Streptococcaceae
Regulator type: Transcription factor
Regulation mode: repressor (activator)
Size: 24 genes in 12 operons
Method: comparative genomics reconstruction; positions are relative to the first gene's start codon

Regulated operons:
Operon ilvE
  Site: AATTGTTTGAAATTT at -97 (score 4.8)
  ilvE (LACR_1409): Branched-chain amino acid aminotransferase (EC 2.6.1.42)
Operon nrgA-nrgB
  Site: AATATTCAGAAAATA at -61 (score 5.1)
  nrgA (LACR_1699): Ammonium transporter
  nrgB (LACR_1698): Nitrogen regulatory protein P-II
Operon ilvD-ilvB-ilvN-ilvC
  Site: AATATTCTGACAAAT at -86 (score 4.9)
  ilvD (LACR_1312): Dihydroxy-acid dehydratase (EC 4.2.1.9)
  ilvB (LACR_1311): Acetolactate synthase large subunit (EC 2.2.1.6)
  ilvN (LACR_1310): Acetolactate synthase small subunit (EC 2.2.1.6)
  ilvC (LACR_1309): Ketol-acid reductoisomerase (EC 1.1.1.86)
Operon oppA1
  Sites: AATTGTCAGAAAAAT at -123 (score 5.1); AATTTTCAGAATAAT at -55 (score 5.2)
  oppA1 (LACR_0389): Oligopeptide ABC transporter, substrate-binding protein (TC 3.A.1.5.1)
Operon gltB-gltD
  Site: AATTATCAGAATATA at -80 (score 4.9)
  gltB (LACR_1407): Glutamate synthase [NADPH] large chain (EC 1.4.1.13)
  gltD (LACR_1406): Glutamate synthase [NADPH] small chain (EC 1.4.1.13)
Operon oppA1-oppB1-oppC1-oppD1-oppF1
  Sites: AATTTTCAGAAAACA at -129 (score 4.7); AATTTTCTGACAATA at -61 (score 5)
  oppA1 (LACR_0390): Oligopeptide ABC transporter, substrate-binding protein (TC 3.A.1.5.1)
  oppB1 (LACR_0391): Oligopeptide ABC transporter, permease protein 1 (TC 3.A.1.5.1)
  oppC1 (LACR_0392): Oligopeptide ABC transporter, permease protein 2 (TC 3.A.1.5.1)
  oppD1 (LACR_0393): Oligopeptide ABC transporter, ATP-binding protein 1 (TC 3.A.1.5.1)
  oppF1 (LACR_0394): Oligopeptide ABC transporter, ATP-binding protein 2 (TC 3.A.1.5.1)
Operon codY
  Site: AATTTTCTGACAATT at -101 (score 5.4)
  codY (LACR_0168): Nutrient limitation global transcriptional regulator CodY, CodY family
Operon hisC-hisZ
  Site: ATAATTCAGATAATT at -309 (score 4.7)
  hisC (LACR_1336): Histidinol-phosphate aminotransferase (EC 2.6.1.9)
  hisZ (LACR_1335): ATP phosphoribosyltransferase regulatory subunit (EC 2.4.2.17)
Operon pepC
  Site: ATTTTTTTGATAATT at -125 (score 4.8)
  pepC (LACR_2073): Aminopeptidase C (EC 3.4.22.40)
Operon yfjA
  Site: ATTTTGTTGAAAATT at -82 (score 4.4)
  yfjA (LACR_0616): Conserved hypothetical protein
Operon thrA
  Site: AATTATCTGAAAATT at -71 (score 5.6)
  thrA (LACR_0783): Aspartokinase (EC 2.7.2.4)
Operon serC-serA-LACR_0621
  Site: AATTATCAGAAAATT at -59 (score 5.6)
  serC (LACR_0619): Phosphoserine aminotransferase (EC 2.6.1.52)
  serA (LACR_0620): D-3-phosphoglycerate dehydrogenase (EC 1.1.1.95)
  LACR_0621: Phosphoserine phosphatase (EC 3.1.3.3)
